Network: Shigella IpgB1 to ITGA/B-RHOG-RAC signaling pathway
KEGG network element N00952, Homo sapiens
Type: Pathogen

## Definition
IpgB1 -> (DOCK1+ELMO) -> RAC1

## Steps
1. IpgB1 (ipgB1) activates (DOCK1+ELMO) (DOCK1+(ELMO1, ELMO2, ELMO3)).
2. (DOCK1+ELMO) activates RAC1.

## Perturbants
K13742 (IpgB1)  ipgB1; protein IpgB1

## Genes
DOCK1; dedicator of cytokinesis 1 (GeneID 1793)
ELMO1; engulfment and cell motility 1 (GeneID 9844)
ELMO2; engulfment and cell motility 2 (GeneID 63916)
ELMO3; engulfment and cell motility 3 (GeneID 79767)
RAC1; Rac family small GTPase 1 (GeneID 5879)

## Network maps
Shigella (nt06182)

## Pathways
Shigellosis (hsa05131)

## Diseases
Shigellosis (H00299)

## References
Handa Y et al. Shigella IpgB1 promotes bacterial entry through the ELMO-Dock180 machinery. Nat Cell Biol 9:121-8 (2007) PMID:17173036
